dagK (Diacylglycerol kinase, P9WP29), Mycobacterium tuberculosis H37Rv
============================================================

Lipid metabolism enzyme curated in SwissLipids (SLP:000001234). Curated reactions: 2.

- ATP + N-(hexadecanoyl)-sphing-4-enine => H+ + N-(hexadecanoyl)-sphing-4-enine-1-phosphate + ADP [RHEA:46341]
- ATP + 1,2-diacyl-sn-glycerol => 1,2-diacyl-sn-glycero-3-phosphate + ADP + H+ [RHEA:10273]